Regulon: Crp regulon
Species: Shewanella halifaxensis HAW-EB4
Database: RegPrecise 3
Biological process: Carbon catabolism
Effector: Cyclic 3',5'-AMP
Regulator family: CRP
Regulator locus tag: Shal_3603
Regulog: Crp - Shewanellaceae
Regulator type: Transcription factor
Regulation mode: repressor (activator)
Size: 310 genes in 162 operons
Method: comparative genomics reconstruction; positions are relative to the first gene's start codon

Regulated operons:
Operon cyaA
  Site: AAGCGTGATGTTGATCACATTT at -88 (score 5.3)
  cyaA (Shal_3916): Adenylate cyclase (EC 4.6.1.1)
Operon purH-purD
  Site: TATTGTGAAATCGCGCAGAAAA at -182 (score 4.1)
  purH (Shal_0488): IMP cyclohydrolase (EC 3.5.4.10) / Phosphoribosylaminoimidazolecarboxamide formyltransferase (EC 2.1.2.3)
  purD (Shal_0487): Phosphoribosylamine--glycine ligase (EC 6.3.4.13)
Operon cytcB
  Site: AAATATTACCCCGATCACATAA at -95 (score 4.4)
  cytcB (Shal_4222): diheme cytochrome c4
Operon scrA
  Site: AAATGTGGCGAAAATCACGTTA at -144 (score 4.2)
  scrA (Shal_3735): aminotransferase class V
Operon icd
  Site: AAACGTGAGATTGCTCACTATT at -149 (score 4.4)
  icd (Shal_3069): Isocitrate dehydrogenase [NAD] (EC 1.1.1.41)
Operon SO0439
  Site: TTTTGTGACATAGGTAACACAA at -138 (score 4.7)
  SO0439 (Shal_0486): hypothetical protein
Operon Shal_1549
  Site: GAAAGTGATTTATATCGCGTTT at -148 (score 4.1)
  Shal_1549: hypothetical protein
Operon Swoo_4104
  Site: ATGTGAGATTTGCATCACAATT at -261 (score 4.8)
  Swoo_4104 (Shal_0189): choline-glycine betaine transporter
Operon crp
  Site: AGATGTGATACAAGCCTAATTG at -226 (score 3.5)
  crp (Shal_3603): Cyclic AMP receptor protein Crp
Operon Shal_3640
  Sites: TTACGTGATCGAGCGCTAGTTT at -165 (score 3.8); AAGTTTGACAGTGTTCAAATAT at -104 (score 4.3)
  Shal_3640: hypothetical protein
Operon rarD
  Site: CAGAGTGATTCAAGTCACACTT at -85 (score 4.2)
  rarD (Shal_2568): RarD protein
Operon SO1328
  Site: ATTTTTGATTCAGTTCACAGTC at -89 (score 4.6)
  SO1328 (Shal_1064): transcriptional regulator, LysR family
Operon fadE
  Site: AAGTTTGATCTACAGCTCATTT at -67 (score 4.4)
  fadE (Shal_1266): acyl-CoA dehydrogenase, short-chain specific (EC 1.3.99.2)
Operon Spea_3654
  Site: AAGTGTGATCTTGGCTACAAAT at -101 (score 4.3)
  Spea_3654 (Shal_3744): histidinol-phosphate aminotransferase (EC 2.6.1.9)
Operon SO1482
  Site: ATTTGTGACGTTGATCACCTAT at -193 (score 5.2)
  SO1482 (Shal_3021): tonB-dependent receptor, putative
Operon pilZ
  Sites: ATATTTGCTAGACATCACATTG at -195 (score 4.3); ATTCGTGATGGAAATCAAATTA at -141 (score 5)
  pilZ (Shal_0318): type IV pilus assembly PilZ
Operon SO2637
  Site: ATTTGTGAACTATCTGGCAATT at -140 (score 4.1)
  SO2637 (Shal_1712): hypothetical protein
Operon Shal_1117
  Site: CGGTGCGATCTGTATCACTATT at -77 (score 3.8)
  Shal_1117: hypothetical protein
Operon SO1415
  Sites: ATTCGTGAGGCAGCTCTCGAAT at -247 (score 4.2); TTGTATGACGTAACTCACAAAG at -138 (score 4.3)
  SO1415 (Shal_3965): transcriptional regulator, TetR family
Operon SO0355-SO0354
  Site: AAGTTTGTCTTAGATCACATTT at -124 (score 4.3)
  SO0355 (Shal_0387): long-chain-fatty-acid--CoA ligase (EC 6.2.1.3)
  SO0354 (Shal_0386): inner membrane protein YrbG, predicted calcium/sodium:proton antiporter
Operon SO0296
  Site: ATAGGTGATCTTTATCATAGTA at -133 (score 4.3)
  SO0296 (Shal_4072): integral membrane domain protein
Operon cydD-cydC
  Sites: TTTATTGATCTAGCTCAATTTT at -233 (score 4.1); TTTTGTGAGTCCGATAACATTT at -214 (score 4.9)
  cydD (Shal_3589): Transport ATP-binding protein CydD
  cydC (Shal_3588): Transport ATP-binding protein CydC
Operon deoA-deoB-deoD-2
  Site: AAGTGTGATCTAAATCTAATTA at -138 (score 4.8)
  deoA (Shal_3135): thymidine phosphorylase (EC 2.4.2.4)
  deoB (Shal_3134): phosphopentomutase (EC 5.4.2.7)
  deoD-2 (Shal_3133): purine nucleoside phosphorylase (EC 2.4.2.1)
Operon swp_3747
  Site: CGGTGCGATCTGTATCACTATT at -77 (score 3.8)
  swp_3747 (Shal_1117): hypothetical protein
Operon napD-napA-napG-napH-napB
  Site: ATCTGTGAATCAGATCACCATG at -174 (score 4.2)
  napD (Shal_0716): periplasmic nitrate reductase component NapD
  napA (Shal_0715): periplasmic nitrate reductase precursor (EC 1.7.99.4)
  napG (Shal_0714): ferredoxin-type protein NapG (periplasmic nitrate reductase)
  napH (Shal_0713): polyferredoxin NapH (periplasmic nitrate reductase)
  napB (Shal_0712): nitrate reductase cytochrome c550-type subunit
Operon Sputcn32_0777
  Site: GTTTTTGACTAAGATCAAAAAA at -79 (score 3.9)
  Sputcn32_0777 (Shal_0680): hypothetical protein
Operon SO1419-SO1420
  Site: TTGTGTTAACTGCGTCAAATAA at -93 (score 4.1)
  SO1419 (Shal_2064): lipoprotein, putative
  SO1420 (Shal_2065): outer membrane porin, putative
Operon petA-petB-petC-sspA-sspB
  Site: AACTATGATCTGGCTCAAATTT at -128 (score 4.6)
  petA (Shal_3630): ubiquinol-cytochrome C reductase iron-sulfur subunit (EC 1.10.2.2)
  petB (Shal_3629): ubiquinol--cytochrome c reductase, cytochrome B subunit (EC 1.10.2.2)
  petC (Shal_3628): ubiquinol cytochrome C oxidoreductase, cytochrome C1 subunit
  sspA (Shal_3627): stringent starvation protein A
  sspB (Shal_3626): stringent starvation protein B
Operon Shal_2994
  Site: TTCCTTGATCTAGATCACACTA at -181 (score 4.6)
  Shal_2994: hypothetical protein
Operon ycbW
  Site: TATTTTGATATTGATGAAATAA at -62 (score 4.1)
  ycbW (Shal_2355): probable membrane protein YcbW
Operon SO0075
  Site: TTTTGTGTTTGAGTTAACAAAA at -109 (score 4.5)
  SO0075 (Shal_0063): long-chain-fatty-acid--CoA ligase (EC 6.2.1.3)
Operon Shal_0100-SO4505-SO4506-SO4507-SO4508-SO4509-fdhB-1-SO4511
  Site: ATAGTTGATCTAGTTCAAACTA at -124 (score 4.2)
  Shal_0100: hypothetical protein
  SO4505 (Shal_0101): hypothetical protein probably related to Formate dehydrogenase function
  SO4506 (Shal_0102): iron-sulfur cluster-binding protein
  SO4507 (Shal_0103): putative formate dehydrogenase-specific chaperone
  SO4508 (Shal_0104): formate dehydrogenase subunit or accessory protein
  SO4509 (Shal_0105): formate dehydrogenase-O, major subunit (EC 1.2.1.2)
  fdhB-1 (Shal_0106): formate dehydrogenase-O, iron-sulfur subunit (EC 1.2.1.2); putative formate dehydrogenase iron-sulfur subunit (EC 1.2.1.2)
  SO4511 (Shal_0107): formate dehydrogenase -O, gamma subunit (EC 1.2.1.2)
Operon Sfri_2271-Sfri_2272-Sfri_2273-Sfri_2274
  Site: ATGCTTGATCTAGCTCAAACTT at -100 (score 4.3)
  Sfri_2271 (Shal_1659): permease of the major facilitator superfamily
  Sfri_2272 (Shal_1660): hypothetical protein
  Sfri_2273 (Shal_1661): nitrogen regulatory protein P-II
  Sfri_2274 (Shal_1662): hypothetical protein
Operon SO4118-mshH-mshI
  Site: TATAGCGATAAAGTTAAAAAAT at -196 (score 3.8)
  SO4118 (Shal_3859): NADP-dependent malic enzyme (EC 1.1.1.40)
  mshH (Shal_3858): MSHA biogenesis protein MshH, GGDEF:EAL domain protein
  mshI (Shal_3857): MSHA biogenesis protein MshI
Operon Shal_1780
  Site: ATATTTGAGTTGATTCACAAAA at -174 (score 4.7)
  Shal_1780: hypothetical protein
Operon pckA
  Site: TTTTTTGATCTTGCCCACATAT at -112 (score 4.8)
  pckA (Shal_4178): phosphoenolpyruvate carboxykinase [ATP] (EC 4.1.1.49)
Operon SO3987
  Site: AATAGTGATGCAGATCACACTG at -81 (score 4.9)
  SO3987 (Shal_0787): hypothetical protein
Operon Spea_3921
  Site: AAGTGTGACGCAGATCACCATT at -42 (score 5)
  Spea_3921 (Shal_0348): hypothetical protein
Operon Sama_3134
  Site: AAGCGTGATCTGGTTCACGAAT at -156 (score 4.9)
  Sama_3134 (Shal_3793): membrane protein
Operon cadC-SO0941
  Sites: TTCTGTGACCGATAGCACATTA at -227 (score 4.6); CTGTGTGATTAACCTCTCATTT at -149 (score 4.4)
  cadC (Shal_3519): transcriptional regulator-related protein
  SO0941 (Shal_3520): hypothetical protein
Operon fkpA
  Site: TAATCTGATTGGAATAACCTAT at -99 (score 4.1)
  fkpA (Shal_0881): FKBP-type peptidyl-prolyl cis-trans isomerase FkpA precursor (EC 5.2.1.8)
Operon sdhC-SO1927.1-sdhA-sdhB-sucA-sucB-sucC-sucD
  Site: ATCTGTGATCTGGATCACCGAT at -86 (score 4.9)
  sdhC (Shal_2493): Succinate dehydrogenase cytochrome b-556 subunit
  SO1927.1 (Shal_2492): Succinate dehydrogenase hydrophobic membrane anchor protein
  sdhA (Shal_2491): succinate dehydrogenase flavoprotein subunit (EC 1.3.99.1)
  sdhB (Shal_2490): succinate dehydrogenase iron-sulfur protein (EC 1.3.99.1)
  sucA (Shal_2489): 2-oxoglutarate dehydrogenase E1 component (EC 1.2.4.2)
  sucB (Shal_2488): dihydrolipoamide succinyltransferase component (E2) of 2-oxoglutarate dehydrogenase complex (EC 2.3.1.61)
  sucC (Shal_2487): succinyl-CoA ligase [ADP-forming] beta chain (EC 6.2.1.5)
  sucD (Shal_2486): succinyl-CoA ligase [ADP-forming] alpha chain (EC 6.2.1.5)
Operon Shal_0814-Shal_0815-SO3797
  Site: AAATGGGATGTAAATAACGTAA at -36 (score 4.3)
  Shal_0814: nitroreductase
  Shal_0815: Cupin 2 conserved barrel domain protein
  SO3797 (Shal_0816): probable collagenase (EC 3.4.24.3)
Operon nrfA
  Site: AAGTGTGAGCAACAACACATTC at -152 (score 4.2)
  nrfA (Shal_0886): cytochrome c552 precursor (EC 1.7.2.2)
Operon SO3683-SO3684
  Site: GAATTTGATCTCAGTCACAATT at -113 (score 4.4)
  SO3683 (Shal_3429): aldehyde dehydrogenase (EC 1.2.1.3); probable coniferyl aldehyde dehydrogenase (EC 1.2.1.68)
  SO3684 (Shal_3430): transcriptional regulator, TetR family
Operon fixA-fixB-fixC-fixX
  Site: AAGTGTGACACACATAACATTA at -274 (score 4.8)
  fixA (Shal_0219): electron transfer flavoprotein, beta subunit FixA
  fixB (Shal_0218): electron transfer flavoprotein, alpha subunit FixB
  fixC (Shal_0217): probable electron transfer flavoprotein-quinone oxidoreductase FixC (EC 1.5.5.-)
  fixX (Shal_0216): ferredoxin-like protein FixX
Operon Shal_3428-SO3681-Shewana3_3248
  Site: AATTGTGACTGAGATCAAATTC at -90 (score 4.8)
  Shal_3428: hypothetical protein
  SO3681 (Shal_3427): universal stress protein family
  Shewana3_3248 (Shal_3426): UspA domain-containing protein
Operon nadC
  Sites: TAAAGAGATCGAGATCACACTA at -250 (score 4.5); TTAAGAGATGTTTATCGCAATC at -140 (score 3.8)
  nadC (Shal_2750): di-and tricarboxylate transporter
Operon gloA
  Site: TAAATTGATCTCGCTCAATTTT at -95 (score 4)
  gloA (Shal_1924): lactoylglutathione lyase (EC 4.4.1.5)
Operon apbE
  Site: TTATTTGACGCAGTTAACACAA at -95 (score 4.4)
  apbE (Shal_2063): thiamin biosynthesis lipoprotein ApbE
Operon phhA-phhB
  Site: AACCGTGATCTAGTTAACAAAA at -86 (score 4.7)
  phhA (Shal_1531): Phenylalanine-4-hydroxylase (EC 1.14.16.1)
  phhB (Shal_1532): Pterin-4-alpha-carbinolamine dehydratase (EC 4.2.1.96)
Operon SO3090-SO3091-Shal_2674-SO3093-SO3094-SO3095
  Site: AAGTGTGATCTGATTCTAACTT at -319 (score 4.6)
  SO3090 (Shal_2672): MoxR-like ATPase in aerotolerance operon
  SO3091 (Shal_2673): Conserved hypothetical protein
  Shal_2674: hypothetical protein
  SO3093 (Shal_2675): von Willebrand factor type A domain protein
  SO3094 (Shal_2676): TPR domain protein in aerotolerance operon
  SO3095 (Shal_2677): hypothetical protein
Operon cyaC
  Site: TTATTTGACTTAGATCACAAAT at -99 (score 5.1)
  cyaC (Shal_1065): Adenylate cyclase (EC 4.6.1.1)
Operon SO3120
  Site: AAACGCGATATAAATCACTTTC at -207 (score 4)
  SO3120 (Shal_1548): oxidoreductase, Gfo/Idh/MocA family
Operon SO4743-deoR-glmS
  Site: TATTGCGACTCAATTAATACAT at -46 (score 3.8)
  SO4743 (Shal_4287): ferrichrome-iron receptor
  deoR (Shal_4286): transcriptional regulator of glmS gene, DeoR family
  glmS (Shal_4285): glucosamine--fructose-6-phosphate aminotransferase [isomerizing] (EC 2.6.1.16)
Operon map
  Site: TAATATGAAAAAAAGCACAAAC at -92 (score 3.7)
  map (Shal_2982): methionine aminopeptidase (EC 3.4.11.18)
Operon acnB
  Sites: TTATATAATTTAGATCAAGGTT at -247 (score 3.7); AAATGTGATCGGATTCATACTT at -139 (score 5)
  acnB (Shal_0482): aconitate hydratase 2 (EC 4.2.1.3) @ 2-methylisocitrate dehydratase (EC 4.2.1.99)
Operon scyA
  Site: CAATTTGATGTAGTTCGAATAT at -230 (score 4.4)
  scyA (Shal_4103): cytochrome c-type protein
Operon SO4138
  Site: TAGCGTGAAGGGGATCATGCTT at -96 (score 3.8)
  SO4138 (Shal_0533): hypothetical protein
Operon cydA-cydB
  Site: ATTTGGGATGAGTATCACGGAA at -234 (score 4.1)
  cydA (Shal_1381): cytochrome d ubiquinol oxidase, subunit I, CydA
  cydB (Shal_1382): cytochrome d ubiquinol oxidase, subunit II, CydB
Operon hemG-SO3719
  Sites: TTTTGTGAGGTAGGTAAAGCTA at -139 (score 4); CCTCGTGATCTGTTTCATGTAA at -97 (score 3.8)
  hemG (Shal_3525): protoporphyrinogen IX oxidase, oxygen-independent, HemG (EC 1.3.-.-)
  SO3719 (Shal_3524): hypothetical protein
Operon SO3719
  Site: AAGTGTGATATCGCTCACAAAA at -235 (score 5.3)
  SO3719 (Shal_2707): hypothetical protein
Operon Sputcn32_0539
  Site: AAGCATGATCCCCTTCACGCTA at -137 (score 4)
  Sputcn32_0539 (Shal_0532): mechanosensitive ion channel
Operon udp
  Site: AAGTGTGATCAGTTTAACCTTT at -92 (score 4.6)
  udp (Shal_0535): Uridine phosphorylase (EC 2.4.2.3)
Operon narQ-narP
  Site: GAATGTGTTGTTGCTCACACTT at -111 (score 4.3)
  narQ (Shal_0885): Nitrate/nitrite sensor protein (EC 2.7.3.-)
  narP (Shal_0884): Nitrate/nitrite response regulator protein
Operon SO4520
  Site: AAGTATGACCCGCTTAACAAAA at -164 (score 4.2)
  SO4520 (Shal_0116): Oxygen-independent coproporphyrinogen III oxidase, putative
Operon SO2757
  Site: ATTTGATATCAATATCACTTTT at -225 (score 3.9)
  SO2757 (Shal_1682): Histidine permease YuiF
Operon feoA-feoB
  Sites: AAGTGTGATCTGTGTCAAGTTT at -279 (score 4.7); AGTTGAGATATTTATCACATAA at -158 (score 4.7)
  feoA (Shal_2777): Ferrous iron transport protein A
  feoB (Shal_2776): Ferrous iron transport protein B
Operon SO2535
  Site: TTTTGAGGTTTATCTCACAATT at -199 (score 4.2)
  SO2535 (Shal_1891): Predicted glutamine amidotransferase
Operon atoB-mmsA-SO1679-SO1680-SO1681-mmsB-fabG
  Site: AATGTTGAGCAAGATCACACTT at -138 (score 4.2)
  atoB (Shal_2878): 3-ketoacyl-CoA thiolase [isoleucine degradation] (EC 2.3.1.16)
  mmsA (Shal_2877): methylmalonate-semialdehyde dehydrogenase (EC 1.2.1.27)
  SO1679 (Shal_2876): branched-chain acyl-CoA dehydrogenase (EC 1.3.99.12)
  SO1680 (Shal_2875): enoyl-CoA hydratase [valine degradation] (EC 4.2.1.17) / enoyl-CoA hydratase [isoleucine degradation] (EC 4.2.1.17)
  SO1681 (Shal_2874): 3-hydroxyisobutyryl-CoA hydrolase (EC 3.1.2.4)
  mmsB (Shal_2873): 3-hydroxyisobutyrate dehydrogenase (EC 1.1.1.31)
  fabG (Shal_2872): 3-hydroxyacyl-CoA dehydrogenase [isoleucine degradation] (EC 1.1.1.35)
Operon cytcB
  Site: AAATATTACCCCGATCACATAA at -95 (score 4.4)
  cytcB (Shal_4222): Cytochrome c4
Operon SO1326
  Site: TAAAGTGATTTTTCTTGCAGAT at -210 (score 4)
  SO1326 (Shal_1062): COG1242: Predicted Fe-S oxidoreductase
Operon SO1539
  Site: AATAGTGAGCAATCTCACGTTT at -114 (score 4.4)
  SO1539 (Shal_3068): Probable acylaminoacyl-peptidase (EC 3.4.19.1)
Operon engB
  Site: TTATGTGATCGGGGTAATATTT at -96 (score 4.7)
  engB (Shal_4221): GTP-binding protein EngB
Operon SO2753
  Site: TATTGCGGGGTTTGTCACGTTT at -266 (score 3.6)
  SO2753 (Shal_1686): prolyl endopeptidase (EC 3.4.21.26)
Operon hmgA
  Site: AAATTAAAGCTAGATCACATTA at -63 (score 3.9)
  hmgA (Shal_2409): Homogentisate 1,2-dioxygenase (EC 1.13.11.5)
Operon hemC-hemD-hemX-hemY
  Site: AAATGTGATCAACATCACGCTT at -133 (score 5.1)
  hemC (Shal_3917): Porphobilinogen deaminase (EC 2.5.1.61)
  hemD (Shal_3918): Uroporphyrinogen-III synthase (EC 4.2.1.75)
  hemX (Shal_3919): Homolog of E. coli HemX protein
  hemY (Shal_3920): HemY domain-containing protein
Operon purE
  Site: TTGTGGGATCTAGGTAACATTT at -269 (score 4.4)
  purE (Shal_1245): phosphoribosylaminoimidazole carboxylase catalytic subunit (EC 4.1.1.21)
Operon Sbal_1323-Sbal_1324-Sbal_1325-Sden_0716-Sbal_1327-marR
  Site: ATCTGTGAACCTTGTCGCATTT at -163 (score 4.3)
  Sbal_1323 (Shal_1059): HTH-type transcriptional regulator BetI
  Sbal_1324 (Shal_1058): betaine aldehyde dehydrogenase (EC 1.2.1.8)
  Sbal_1325 (Shal_1057): choline dehydrogenase (EC 1.1.99.1)
  Sden_0716 (Shal_1056): predicted choline transporter BetT-II
  Sbal_1327 (Shal_1055): conserved hypothetical protein 2001
  marR (Shal_1054): transcriptional regulator, MarR family
Operon SO0919-Sfri_0687
  Site: TTAAGCGATCTAGCTCTCAATT at -160 (score 4.3)
  SO0919 (Shal_0823): Serine transporter, putative
  Sfri_0687 (Shal_0824): L-serine dehydratase (EC 4.3.1.17)
Operon Shal_0192
  Site: TATTGTAAACCACGTCGCAAAT at -105 (score 4.2)
  Shal_0192: hypothetical protein
Operon SO0572
  Site: TAAAATGATGAGTGTCATAATT at -110 (score 3.9)
  SO0572 (Shal_3794): enoyl-CoA hydratase (EC 4.2.1.17)
Operon cdd
  Site: AACTGAGATCTTCATCTCATTC at -81 (score 3.9)
  cdd (Shal_1783): cytidine deaminase (EC 3.5.4.5)
Operon SO3895
  Site: GTTTGTGATGTCTATCACGTTT at -253 (score 4.8)
  SO3895 (Shal_0678): HesA/MoeB/ThiF family protein related to EC-YgdL
Operon Shal_1923
  Sites: AATTGTGATGCGCGTCACAATT at -306 (score 5.5); ACTTGTGCTGTTTGTCACAATG at -199 (score 4.1)
  Shal_1923: TonB-dependent receptor
Operon lpdA
  Site: GATTGTGATCCGTATCAAACAA at -130 (score 4.6)
  lpdA (Shal_0478): Dihydrolipoamide dehydrogenase (EC 1.8.1.4)
Operon fadD1
  Site: TTATGTGATGATAATCAAAATT at -155 (score 5)
  fadD1 (Shal_1832): Long-chain-fatty-acid--CoA ligase (EC 6.2.1.3)
Operon menD-SO4574-menC-SO4576
  Site: TTTTGTTATACCAATCACATAT at -177 (score 5)
  menD (Shal_0297): 2-succinyl-5-enolpyruvyl-6-hydroxy-3-cyclohexene-1-carboxylic-acid synthase (EC 2.2.1.9)
  SO4574 (Shal_0296): 2-succinyl-6-hydroxy-2,4-cyclohexadiene-1-carboxylate synthase (EC 4.2.99.20)
  menC (Shal_0295): O-succinylbenzoate-CoA synthase (EC 4.2.1.-)
  SO4576 (Shal_0294): O-succinylbenzoic acid--CoA ligase (EC 6.2.1.26)
Operon hutC-hutU-hutH
  Site: ATTTGTGAGCCCGCTTGTATTT at -106 (score 3.9)
  hutC (Shal_0072): histidine utilization repressor
  hutU (Shal_0073): urocanate hydratase (EC 4.2.1.49)
  hutH (Shal_0074): histidine ammonia-lyase (EC 4.3.1.3)
Operon SO4503-SO4502
  Sites: TAGTTTGAACTAGATCAACTAT at -181 (score 4.2); AAATGTGATCTACTACTAATTT at -85 (score 4.5)
  SO4503 (Shal_0099): formate dehydrogenase chain D (EC 1.2.1.2)
  SO4502 (Shal_0098): conserved domain protein
Operon fumB
  Site: AAATGTGATGTTTAACTCAAAC at -162 (score 4.3)
  fumB (Shal_2256): Fumarate hydratase class I, aerobic (EC 4.2.1.2)
Operon putP
  Site: ATTTGAGCCTTGGCTCATAAAT at -74 (score 3.7)
  putP (Shal_2680): proline/sodium symporter PutP (TC 2.A.21.2.1) @ propionate/sodium symporter
Operon SO2806
  Site: AATTGTGAACAACATCACACAG at -84 (score 4.7)
  SO2806 (Shal_1567): hypothetical protein
Operon ygbA
  Site: TTTTGTGCACATCTTCAAACTT at -96 (score 4)
  ygbA (Shal_3986): nitrosative stress induced protein
Operon SO2589
  Site: CAGCGTGATCTACGTCACATTG at -84 (score 4.4)
  SO2589 (Shal_1764): isopenicillin N synthase
Operon prlC
  Sites: ATTTGCGACGTGGTTTACAATA at -192 (score 4.4); AAATTTGATCTAGATCCTAGAT at -142 (score 4.2)
  prlC (Shal_0193): Oligopeptidase A (EC 3.4.24.70)
Operon SO3421
  Site: AGTCGTGATCTAAATCACGTTT at -255 (score 4.9)
  SO3421 (Shal_1109): b-type cytochrome, putative
Operon modE
  Site: AAATGCGACCTAATTCAAGTAA at -102 (score 4.3)
  modE (Shal_3720): molybdate-binding domain of ModE
Operon swp_4930
  Site: TATTGTGCTCACAGTTACATTT at -81 (score 4.3)
  swp_4930 (Shal_0228): transcriptional regulator, LysR family
Operon SO0543
  Site: TTTTGTTACATGGATCGCATAT at -235 (score 4.7)
  SO0543 (Shal_3818): hypothetical protein
Operon fadI-fadJ
  Site: AAGTTAGAATCAGATCACACTT at -119 (score 3.9)
  fadI (Shal_2671): 3-ketoacyl-CoA thiolase (EC 2.3.1.16)
  fadJ (Shal_2670): Enoyl-CoA hydratase (EC 4.2.1.17) / Delta(3)-cis-delta(2)-trans-enoyl-CoA isomerase (EC 5.3.3.8) / 3-hydroxyacyl-CoA dehydrogenase (EC 1.1.1.35) / 3-hydroxybutyryl-CoA epimerase (EC 5.1.2.3)
Operon sodB
  Site: AACAATGATACACTTCACAACT at -93 (score 3.7)
  sodB (Shal_2336): superoxide dismutase [Fe] (EC 1.15.1.1)
Operon ccoN-ccoO-ccoQ-ccoP
  Sites: AGATTTGATCTAGATCAACTTT at -221 (score 4.5); TTTTTTGATATAGCTCAAGTAT at -178 (score 4.6)
  ccoN (Shal_2197): Cbb3-type cytochrome c oxidase, subunit I, CcoN
  ccoO (Shal_2198): Cbb3-type cytochrome c oxidase, subunit II, CcoO
  ccoQ (Shal_2199): Cbb3-type cytochrome c oxidase, subunit IV, CcoQ
  ccoP (Shal_2200): Cbb3-type cytochrome c oxidase, subunit III, CcoP
Operon astC-astA-astD-SO0620
  Site: AACTGGCATTCTGATCACATTT at -138 (score 3.7)
  astC (Shal_3610): Acetylornithine aminotransferase (EC 2.6.1.11) / N-succinyl-L,L-diaminopimelate aminotransferase (EC 2.6.1.17) / Succinylornithine transaminase (EC 2.6.1.81)
  astA (Shal_3609): Arginine N-succinyltransferase (EC 2.3.1.109)
  astD (Shal_3608): Succinylglutamic semialdehyde dehydrogenase (EC 1.2.1.71)
  SO0620 (Shal_3607): FIG008480: hypothetical protein
Operon SO0939-Shal_3517
  Sites: AAATGAGAGGTTAATCACACAG at -328 (score 4.2); TAATGTGCTATCGGTCACAGAA at -250 (score 4.7)
  SO0939 (Shal_3518): split-soret diheme cytochrome c
  Shal_3517: hypothetical protein
Operon fadB-fadA
  Site: TTTTGTGATTAGTCGCACACTG at -134 (score 4.4)
  fadB (Shal_0016): enoyl-CoA hydratase (EC 4.2.1.17) / delta(3)-cis-delta(2)-trans-enoyl-CoA isomerase (EC 5.3.3.8) / 3-hydroxyacyl-CoA dehydrogenase (EC 1.1.1.35) / 3-hydroxybutyryl-CoA epimerase (EC 5.1.2.3)
  fadA (Shal_0015): 3-ketoacyl-CoA thiolase (EC 2.3.1.16) @ acetyl-CoA acetyltransferase (EC 2.3.1.9)
Operon hmgR
  Site: TAATGTGATCTAGCTTTAATTT at -114 (score 4.5)
  hmgR (Shal_2408): Tyrosine degradation transcriptional regulator, LysR family
Operon ompW
  Sites: AAATGTGATCTTCATCGCCTTT at -161 (score 5.1); ATTTTTGATTCAGGTCAAATTT at -111 (score 4.8)
  ompW (Shal_2887): outer membrane protein W precursor
Operon cadC-Shal_0850
  Site: TAGTGTGCTAGACCTCACGAAA at -117 (score 4.4)
  cadC (Shal_0849): transcriptional regulator-related protein
  Shal_0850: hypothetical protein
Operon Spea_1673
  Site: AGTTGTTAACTGGATCTCAAAT at -312 (score 4.2)
  Spea_1673 (Shal_2591): hypothetical protein
Operon frdA-fdrC2-frdA-frdB
  Sites: GTTTGTGATCTACGTCTAATAG at -138 (score 3.9); TGTAGTGACACTGATCACGAAA at -106 (score 4.2); TTTGTTGATCTATCTCACGGTT at -94 (score 4.1)
  frdA (Shal_3899): Succinate dehydrogenase flavoprotein subunit (EC 1.3.99.1)
  fdrC2 (Shal_3898): Fumarate reductase cytochrome b subunit
  frdA (Shal_3897): Succinate dehydrogenase flavoprotein subunit (EC 1.3.99.1)
  frdB (Shal_3896): Succinate dehydrogenase iron-sulfur protein (EC 1.3.99.1)
Operon fahA-maiA
  Site: CAGTGTGATTTATCTCACGCTA at -144 (score 4.5)
  fahA (Shal_1534): Fumarylacetoacetate hydrolase family protein
  maiA (Shal_1535): Maleylacetoacetate isomerase (EC 5.2.1.2)
Operon yfiA-2
  Sites: AAACATGACCTAGATCACACTA at -83 (score 4.6); TAATGTGATTGGACTATTGTAA at -58 (score 3.8)
  yfiA-2 (Shal_4284): Ribosome hibernation protein YfiA
Operon yfiA-2
  Site: AAACGTGATTTAGATCACGACT at -76 (score 4.6)
  yfiA-2 (Shal_1108): Ribosome hibernation protein YfiA
Operon purE
  Site: TTGTGGGATCTAGGTAACATTT at -269 (score 4.4)
  purE (Shal_1245): phosphoribosylaminoimidazole carboxylase catalytic subunit (EC 4.1.1.21)
Operon Shal_1587
  Site: TAGTGTGATTGATATCTATAAT at -80 (score 4)
  Shal_1587: hypothetical protein
Operon swp_4060
  Site: AAATATGAGCTTGTTCCAAATT at -147 (score 3.9)
  swp_4060 (Shal_3535): phospholipase A1 precursor (EC 3.1.1.32, EC 3.1.1.4); outer membrane phospholipase A
Operon swp_4060
  Site: TAATGTGATTTTCAGAATAATT at -157 (score 4.3)
  swp_4060 (Shal_2004): phospholipase A1 precursor (EC 3.1.1.32, EC 3.1.1.4); outer membrane phospholipase A
Operon asnC
  Site: ATTTATAATGATAATCACAACT at -248 (score 3.8)
  asnC (Shal_0790): regulatory protein AsnC
Operon Spea_3717-omp_Zn-znuA-znuB
  Site: TTAGGTGATCTGCCTCACAAAG at -117 (score 4.7)
  Spea_3717 (Shal_3802): hypothetical protein
  omp_Zn (Shal_3801): zinc-regulated TonB-dependent outer membrane receptor
  znuA (Shal_3800): zinc ABC transporter, periplasmic-binding protein ZnuA
  znuB (Shal_3799): zinc ABC transporter, inner membrane permease protein ZnuB
Operon Sputcn32_1188-Sputcn32_1189
  Sites: TATTGTGACAAGACTCAACTTA at -287 (score 4.4); AATTGTGACCACAATCAATTTG at -110 (score 4)
  Sputcn32_1188 (Shal_0693): iron-sulfur cluster-binding protein
  Sputcn32_1189 (Shal_0692): hypothetical protein
Operon Shal_2472
  Site: TAATTTGACTGAGCGCACATTT at -156 (score 4.5)
  Shal_2472: cytochrome c3
Operon psrA-psrB-psrC
  Site: AACTGTGAATTGCTTCACAAAC at -183 (score 4.5)
  psrA (Shal_3127): polysulfide reductase, subunit A
  psrB (Shal_3126): polysulfide reductase, subunit B
  psrC (Shal_3125): polysulfide reductase, subunit C
Operon mtrD-mtrE-mtrF-omcA
  Sites: TTATGTGATAAATATCTCAACT at -305 (score 4.5); AAACTTGACACAGATCACACTT at -184 (score 4.6)
  mtrD (Shal_2778): periplasmic decaheme cytochrome c, MtrD
  mtrE (Shal_2779): outer membrane protein, MtrE
  mtrF (Shal_2780): surface localized decaheme cytochrome c lipoprotein, MtrF
  omcA (Shal_2781): surface localized decaheme cytochrome c lipoprotein, OmcA
Operon swp_4302
  Site: AATCGTGATAAACCACACAAAA at -182 (score 4.5)
  swp_4302 (Shal_2000): hypothetical protein
Operon purT
  Site: AGTAGTGATCTCGTGCACACAT at -169 (score 4.5)
  purT (Shal_0924): phosphoribosylglycinamide formyltransferase 2 (EC 2.1.2.-)
Operon kefA
  Site: AAGCATGATCCCCTTCACGCTA at -137 (score 4)
  kefA (Shal_0532): mechanosensitive ion channel
Operon Shal_1245-SO3551-Shal_1247
  Site: TTGTGGGATCTAGGTAACATTT at -269 (score 4.4)
  Shal_1245: phosphoribosylaminoimidazole carboxylase, catalytic subunit
  SO3551 (Shal_1246): RNA polymerase sigma-70 factor, ECF subfamily
  Shal_1247: hypothetical protein
Operon SO1603-SO1602-Sputcn32_1325-SO1599
  Site: ATGTTTGAGCTAGATCACTCTT at -265 (score 4.2)
  SO1603 (Shal_3007): putative transcriptional regulator, inferred for PFA pathway
  SO1602 (Shal_3008): omega-3 polyunsaturated fatty acid synthase subunit, PfaA
  Sputcn32_1325 (Shal_3009): omega-3 polyunsaturated fatty acid synthase PfaB
  SO1599 (Shal_3010): omega-3 polyunsaturated fatty acid synthase subunit, PfaC
Operon omp35
  Site: AAACATGATCTAGTCCACAATT at -150 (score 4.4)
  omp35 (Shal_0676): outer membrane porin
Operon hcp-hcr
  Site: TAAGGTGATCTCTTTCATGTTT at -96 (score 4.3)
  hcp (Shal_1103): Hydroxylamine reductase (EC 1.7.-.-)
  hcr (Shal_1104): Flavodoxin reductases (ferredoxin-NADPH reductases) family 1
Operon Spea_3089
  Sites: TTCCGTGATCAATATCACCTTA at -268 (score 4.5); ATTTGAGATTCTATTTACAACT at -40 (score 3.7)
  Spea_3089 (Shal_3174): hypothetical protein
Operon ccmA-ccmB-ccmC-ccmD-ccmE
  Sites: TTTTGTGACATAAACCGTACTA at -212 (score 3.9); ATATTCGAACTACATCAAATTG at -112 (score 3.8)
  ccmA (Shal_4104): ABC transporter involved in cytochrome c biogenesis, ATPase component CcmA
  ccmB (Shal_4105): ABC transporter involved in cytochrome c biogenesis, CcmB subunit
  ccmC (Shal_4106): cytochrome c-type biogenesis protein CcmC, putative heme lyase for CcmE
  ccmD (Shal_4107): cytochrome c-type biogenesis protein CcmD, interacts with CcmCE
  ccmE (Shal_4108): cytochrome c-type biogenesis protein CcmE, heme chaperone
Operon Shal_0300-nrfB-nrfC-nrfD-2
  Site: ATAATTGATTTGTATCAATGTT at -100 (score 3.6)
  Shal_0300: hypothetical protein
  nrfB (Shal_0301): Cytochrome c-type protein NrfB precursor
  nrfC (Shal_0302): 4Fe-4S ferredoxin iron-sulfur binding domain-containing protein
  nrfD-2 (Shal_0303): nitrite reductase, quinol dehydrogenase component, NrfD
Operon mccA
  Site: TTTTGTGACCTCTCTAGCCTTT at -340 (score 4.3)
  mccA (Shal_0551): cytochrome c, putative
Operon mccA
  Sites: TTTTGCGATTCAAAAAACGTTA at -284 (score 3.8); AGTTGTGATTTTTATATCTAAA at -262 (score 3.9); AAGTGTGCTGTAGCGCAGATTT at -159 (score 4.1)
  mccA (Shal_0567): cytochrome c, putative
Operon yniC
  Sites: AAGTATGAATCCGATCACATTT at -286 (score 4.5); AACCTTGATCTAAATTATATAA at -178 (score 3.7)
  yniC (Shal_0481): 2-deoxyglucose-6-phosphate hydrolase YniC
Operon ydhD
  Site: AGTTGTGAAGTGTATCATTGTT at -154 (score 3.9)
  ydhD (Shal_2335): Probable monothiol glutaredoxin ydhD
Operon ppc-yceB
  Site: AAAAGTGATATAGAGCACATTA at -106 (score 5)
  ppc (Shal_4095): phosphoenolpyruvate carboxylase (EC 4.1.1.31)
  yceB (Shal_4096): uncharacterized lipoprotein YceB precursor
Operon mtrC-mtrA-mtrB
  Site: TTTTATTACATTTATCACGTAT at -264 (score 4)
  mtrC (Shal_2784): surface localized decaheme cytochrome c lipoprotein, MtrC
  mtrA (Shal_2785): periplasmic decaheme cytochrome c, MtrA
  mtrB (Shal_2786): outer membrane protein, MtrB
Operon phk
  Site: TATAGTGAGTTATATAAAATTT at -56 (score 4.3)
  phk (Shal_1124): Xylulose-5-phosphate phosphoketolase (EC 4.1.2.9)
Operon SO1414-SO1413
  Sites: AATCGGGATTCACTTCACGCTA at -269 (score 4); CTTTGTGAGTTACGTCATACAA at -228 (score 4.2); TGGCGTGACTTAGTTCACCTTT at -78 (score 4.4)
  SO1414 (Shal_3966): flavocytochrome c flavin subunit
  SO1413 (Shal_3967): flavocytochrome c heme subunit
Operon SO4134
  Site: CAATTTGATCGATATCACGTTT at -97 (score 4.6)
  SO4134 (Shal_0534): Protein of unknown function DUF465
Operon SO1410
  Sites: ATTCGCGACTTGGCTCACGAAT at -156 (score 4.1); CTGCGTGATCCAATTCAACTTT at -115 (score 4.1)
  SO1410 (Shal_3970): conserved domain protein
Operon yfiA-1
  Sites: AAGAGTGATAAAAATCAAGCTA at -319 (score 3.9); TATCCTGATGAATGCCACAATT at -230 (score 3.8)
  yfiA-1 (Shal_1258): ribosomal subunit interface protein
Operon fdrC-frdA-frdB
  Site: TTTGTTGATCTATCTCACGGTT at -94 (score 4.1)
  fdrC (Shal_3898): fumarate reductase cytochrome b subunit
  frdA (Shal_3897): succinate dehydrogenase flavoprotein subunit (EC 1.3.99.1)
  frdB (Shal_3896): succinate dehydrogenase iron-sulfur protein (EC 1.3.99.1)
Operon lldP-dldD
  Sites: TTACGTGACACGGATCACAGAG at -300 (score 4.5); AACTGTGATCAGTCTCACTAAT at -265 (score 4.5)
  lldP (Shal_3083): L-lactate permease
  dldD (Shal_3084): D-lactate dehydrogenase, Fe-S protein, FAD/FMN-containing
Operon hyaA-hyaB-hydC-hyaD-hyaE-hyaF
  Site: TTACGTGATCTCCATCACCTTT at -212 (score 5)
  hyaA (Shal_2261): Quinone-reactive Ni/Fe-hydrogenase small chain precursor (EC 1.12.5.1)
  hyaB (Shal_2262): Quinone-reactive Ni/Fe-hydrogenase large chain (EC 1.12.5.1)
  hydC (Shal_2263): Ni,Fe-hydrogenase I cytochrome b subunit
  hyaD (Shal_2264): Hydrogenase maturation protease (EC 3.4.24.-)
  hyaE (Shal_2265): NiFe hydrogenase assembly chaperone, HyaE
  hyaF (Shal_2266): NiFe hydrogenase assembly protein, HypF
Operon lipB-lipA
  Site: AAATGTGATCCGTATTACATTT at -76 (score 5.2)
  lipB (Shal_3240): Octanoate-[acyl-carrier-protein]-protein-N-octanoyltransferase
  lipA (Shal_3241): Lipoate synthase
Operon SO4142-SO4143-SO4144
  Site: AAGTGTGATCTAGATCTGTTAC at -289 (score 3.8)
  SO4142 (Shal_0616): cytochrome c family protein
  SO4143 (Shal_0615): hypothetical protein
  SO4144 (Shal_0614): octaheme tetrathionate reductase
Operon Swoo_2741
  Site: AAAAGTGATATTGATATCAAAT at -108 (score 4.4)
  Swoo_2741 (Shal_1683): Alkyl hydroperoxide reductase subunit C-like protein
Operon SO4232-Sden_0341-glpK
  Site: TTTTGTGCTGTTTTTTATAAAG at -114 (score 3.8)
  SO4232 (Shal_0442): long-chain fatty acid transport protein
  Sden_0341 (Shal_0443): hypothetical protein
  glpK (Shal_0444): glycerol kinase (EC 2.7.1.30)
Operon moaA-moaB-moaC-moaD-moaE-modA-modB-modC
  Site: TGGCGTGATAACTGTCACAAAA at -222 (score 4.3)
  moaA (Shal_0122): molybdenum cofactor biosynthesis protein MoaA
  moaB (Shal_0123): molybdenum cofactor biosynthesis protein MoaB
  moaC (Shal_0124): molybdenum cofactor biosynthesis protein MoaC
  moaD (Shal_0125): molybdenum cofactor biosynthesis protein MoaD
  moaE (Shal_0126): molybdenum cofactor biosynthesis protein MoaE
  modA (Shal_0127): molybdenum ABC transporter, substrate-binding protein (TC 3.A.1.8.1)
  modB (Shal_0128): molybdenum transport system permease protein ModB (TC 3.A.1.8.1)
  modC (Shal_0129): molybdenum transport ATP-binding protein ModC (TC 3.A.1.8.1)
Operon mdh
  Site: AAGATGGATCTGAATCACAAAA at -46 (score 3.9)
  mdh (Shal_0903): malate dehydrogenase (EC 1.1.1.37)
Operon pepQ-SO0023-trkH-1-hemG
  Site: CAGTGTGCGACTAATCACAAAA at -250 (score 4)
  pepQ (Shal_0017): Xaa-Pro dipeptidase PepQ (EC 3.4.13.9)
  SO0023 (Shal_0018): FIG000605: protein co-occurring with transport systems (COG1739)
  trkH-1 (Shal_0019): potassium uptake protein TrkH
  hemG (Shal_0020): protoporphyrinogen IX oxidase, oxygen-independent, HemG (EC 1.3.-.-)
Operon SO3406-SO3407-SO3408
  Sites: TAGCTTGATTTTTATCACTCTT at -301 (score 4); ATTTGAGAGCTATATCGCAGTT at -140 (score 4.2)
  SO3406 (Shal_1257): FIG024006: iron uptake protein
  SO3407 (Shal_1256): FIG138928: iron-regulated membrane protein
  SO3408 (Shal_1255): FIG016502: iron uptake protein
Operon SO2871-SO2872
  Site: ATTTGTGACTCTGGTCACAAAT at -64 (score 5.1)
  SO2871 (Shal_2329): arsenate reductase (EC 1.20.4.1)
  SO2872 (Shal_2330): hypothetical protein
Operon fadE2
  Site: AATTGTGAGATAAACCTCAAAA at -70 (score 4.3)
  fadE2 (Shal_1890): Acyl-CoA dehydrogenase, short-chain specific (EC 1.3.99.2)
Operon prmA-nifR3-fis
  Sites: TTTCGTGATCAGTGTCACTACA at -281 (score 3.9); CTATTAGACGTAGATCACAAAC at -249 (score 3.7)
  prmA (Shal_3900): ribosomal protein L11 methyltransferase (EC 2.1.1.-)
  nifR3 (Shal_3901): tRNA dihydrouridine synthase B (EC 1.-.-.-)
  fis (Shal_3902): DNA-binding protein Fis
Operon Shew_1222
  Sites: TTAAGTGATTTGTATCGCCATA at -216 (score 4.5); AATAGTGAGGTGGGTCACAAAT at -119 (score 4.8)
  Shew_1222 (Shal_3336): hypothetical protein
Operon etfD
  Site: TTTTGTGACAGTTATCACGCCA at -180 (score 4.2)
  etfD (Shal_0121): Electron transfer flavoprotein-ubiquinone oxidoreductase (EC 1.5.5.1)
Operon nqrA-2-nqrB-2-nqrC-2-nqrD-1-nqrE-2-nqrF-2
  Site: CAGCGTGATTACAGTCGCACTT at -127 (score 3.7)
  nqrA-2 (Shal_3187): Na(+)-translocating NADH-quinone reductase subunit A (EC 1.6.5.-)
  nqrB-2 (Shal_3186): Na(+)-translocating NADH-quinone reductase subunit B (EC 1.6.5.-)
  nqrC-2 (Shal_3185): Na(+)-translocating NADH-quinone reductase subunit C (EC 1.6.5.-)
  nqrD-1 (Shal_3184): Na(+)-translocating NADH-quinone reductase subunit D (EC 1.6.5.-)
  nqrE-2 (Shal_3183): Na(+)-translocating NADH-quinone reductase subunit E (EC 1.6.5.-)
  nqrF-2 (Shal_3182): Na(+)-translocating NADH-quinone reductase subunit F (EC 1.6.5.-)
